Pathway figure: Mechanism of FA protecting against LPS-induced sheep hepatocytes oxidative damage via activating the GSH-GPX4 pathway and inhibiting lipid metabolism-mediated ferroptosis
Paper: Ferulic Acid Protects Against LPS-Induced Sheep Hepatocytes Oxidative Damage via Activating the GSH-GPX4 Pathway and Inhibiting Lipid Metabolism-Mediated Ferroptosis. Wenwen Wang, et al. Antioxidants (Basel). 2025 Oct;14(10). PMC12562129, F8
Automatic matches of the figure's words to Homo sapiens gene names (unchecked): ACSL4, GCLC, STEAP3, LPCAT3, GCLM, ALOX15

Caption: The mechanism of FA protecting against LPS-induced sheep hepatocytes oxidative damage via activating the GSH-GPX4 pathway and inhibiting lipid metabolism-mediated ferroptosis. FA: ferulic acid; LPS: lipopolysaccharide; STEAP3: six-transmembrane epithelial antigen of prostate 3; ACSL4: acyl-CoA synthetase long-chain family member 4; LPCAT3: lysophosphatidylcholine acyltransferase 3; ALOX15: arachidonate 15-lipoxygenase; GCLC: glutamate cysteine ligase catalytic subunit; GCLM: glutamate cysteine ligase modifier subunit; GCL: cysteine–glutamate ligase; GSH: glutathione; GSSG: glutathione disulfide; GR: glutathione reductase; GPX4: glutathione peroxidase 4; PUFAs: polyunsaturated fatty acids; LPE/LPC: lysophosphatidylethanolamine/lysophosphocholine; PLOOH: phospholipid hydroperoxides; PE/PC: phosphatidylethanolamine/phosphocholine
